# CREB1 (cAMP responsive element binding protein 1) (part 1 of 3)

Organism: Homo sapiens
Source: CollecTRI2
Regulator class: DNA-binding transcription factor
Content: signed links from curated resources and from text mining of abstracts (ExTRI2); counts in brackets are statements of an increase or a decrease

Activated targets (884):
- DMBT1: ExTRI2; PMID 24223725
- TFF2: ExTRI2; PMID 11683901
- NTF4: ExTRI2; PMID 30746828
- MAPK8IP3: ExTRI2; PMID 26303065
- BECN1: ExTRI2; PMID 36466809
- SCN9A: ExTRI2; PMID 29678208
- RIC8B: ExTRI2; PMID 26729411
- UCP1: ExTRI2, TFactS, DoRothEA_A (6 up, 0 down); PMID 28089567, 37410022, 18059405, 35777522, 32273338, 29750781
- ATP6V0B: TFactS; PMID 14973073
- PDX1 (pancreatic and duodenal homeobox 1): ExTRI2; PMID 25044225, 22819546
- SNAP25: ExTRI2; PMID 31705888
- ORMDL3: ExTRI2, NTNU Curated (13 up, 0 down); PMID 22546552, 23577138, 24204796, 32933630
- CACYBP: ExTRI2 (3 up, 0 down); PMID 29197151
- IL6 (interleukin 6): ExTRI2, TRRUST, TFactS, CytReg, GEREDB, NTNU Curated, DoRothEA_A (84 up, 9 down); PMID 8725624, 20160059, 23874122, 17495236, 19342597, 18617614, 16424113, 20100571 and 55 more
- PKM: SIGNOR (4 up, 0 down); PMID 20577053, 16308421
- CLUH: ExTRI2; PMID 31048716
- KCNQ3: ExTRI2; PMID 31110186
- PITPNA: ExTRI2; PMID 2557542
- TCEAL7: ExTRI2; PMID 35336819
- CD274: ExTRI2 (4 up, 1 down); PMID 37397533, 37678921, 38158796, 33299141, 37212598, 37435035
- ENPP1: ExTRI2 (2 up, 0 down); PMID 25644539
- FST: ExTRI2, SIGNOR, NTNU Curated (7 up, 0 down); PMID 15130492, 17482756
- PHOX2A (paired like homeobox 2A): ExTRI2, GEREDB (5 up, 0 down); PMID 16330553, 16204240
- SULT4A1: ExTRI2, NTNU Curated (2 up, 0 down); PMID 20571078
- MITF: ExTRI2, TRRUST, TFactS, SIGNOR, GEREDB, NTNU Curated, DoRothEA_A (95 up, 7 down); PMID 19937254, 10841026, 17083486, 18039926, 16327152, 19067970, 24267286, 22496449 and 69 more
- TAL1: ExTRI2; PMID 18495761
- ODC1: ExTRI2, TRRUST, TFactS, DoRothEA_A; PMID 1356108, 23519605
- NOS1: ExTRI2, NTNU Curated (12 up, 1 down); PMID 10900019, 15170357, 11020337, 18092361, 21270901, 17446183, 12782339, 14604759 and 5 more
- RAB11B (RAB11B, member RAS oncogene family): ExTRI2; PMID 22561749
- ZFHX3: ExTRI2, GOA (2 up, 0 down); PMID 20876357
- INS: ExTRI2, TFactS, NTNU Curated, DoRothEA_A (6 up, 2 down); PMID 22554507, 10909971, 21488836, 12644894, 17337306, 25044225, 34193609
- SCN10A: ExTRI2 (2 up, 0 down); PMID 37280408
- PNPLA2: ExTRI2; PMID 32199344
- PITPNB: TFactS; PMID 14973073
- PAX3: SIGNOR (2 up, 0 down); PMID 21902831
- KLF4: ExTRI2 (4 up, 0 down); PMID 26644581, 32292507, 32857129, 32350920
- IL32: ExTRI2, CytReg, NTNU Curated (12 up, 0 down); PMID 20889550, 22413812, 27173130
- GCM1: ExTRI2, NTNU Curated (4 up, 0 down); PMID 18495750
- TRIB3: ExTRI2; PMID 21935927
- STMN1: ExTRI2, TRRUST; PMID 23000483
- PENK: ExTRI2, TFactS, GEREDB, NTNU Curated (17 up, 0 down); PMID 8170480, 7724644, 9502431, 7499237, 14645681, 10636469, 11595755, 11355693 and 13 more
- ZNF189: ExTRI2 (4 up, 0 down); PMID 36253194, 31427770
- GH1: ExTRI2, GEREDB, NTNU Curated (2 up, 2 down); PMID 16293792, 22890843, 33028951, 10525051
- IL18BP: ExTRI2, NTNU Curated (2 up, 0 down); PMID 22004899
- ELOVL6: ExTRI2; PMID 33066354
- MAOB: ExTRI2; PMID 30738894
- ARHGAP5: ExTRI2; PMID 32483433
- SIGMAR1: ExTRI2 (4 up, 0 down); PMID 25889537, 28791385
- CHCHD2: ExTRI2 (2 up, 0 down); PMID 25625293
- MIR320A: ExTRI2 (3 up, 0 down); PMID 26472185
- FASN: ExTRI2 (6 up, 0 down); PMID 11375992, 9422750, 33066354, 23637738, 25655684
- STAT5A: ExTRI2, GEREDB (9 up, 0 down); PMID 12091337, 12829027
- TNFSF13B: ExTRI2, CytReg, NTNU Curated (6 up, 0 down); PMID 18334541, 22537850
- ABCA1: ExTRI2, GEREDB, NTNU Curated (4 up, 0 down); PMID 16373613
- GAL: ExTRI2, TFactS, NTNU Curated (4 up, 0 down); PMID 24487089, 10385697
- CREBL2: ExTRI2; PMID 21728997
- CIITA: ExTRI2, TFactS, NTNU Curated, DoRothEA_A (5 up, 1 down); PMID 16818750, 12391222
- SCNN1A: ExTRI2 (2 up, 0 down); PMID 17960568
- VGF: ExTRI2, TFactS (6 up, 0 down); PMID 26212236, 1377233, 11755530, 10882540, 18983874, 32458204, 24401376
- GADD45G: NTNU Curated; PMID 22607375
- PTGER4: ExTRI2; PMID 27010855, 18849297
- VIP: ExTRI2, TRRUST, TFactS, NTNU Curated, DoRothEA_A (6 up, 0 down); PMID 1847391, 1347642, 21135157, 34853624
- MIR1290: ExTRI2 (2 up, 0 down); PMID 32319530
- ARMCX1: GEREDB, NTNU Curated (3 up, 0 down); PMID 20398052
- MIR433: ExTRI2; PMID 30523220
- CYP19A1 (cytochrome P450 family 19 subfamily A member 1): ExTRI2, TRRUST, TFactS, SIGNOR, GEREDB, NTNU Curated, Pavlidis2021, DoRothEA_A (38 up, 2 down); PMID 15955695, 16740737, 17596931, 12846424, 23846817, 9365194, 11850205, 19679653 and 26 more
- POU1F1: ExTRI2, NTNU Curated (4 up, 0 down); PMID 1972784, 7740167, 8625901, 17380130, 11722845
- TGFB1: ExTRI2, TFactS, CytReg (16 up, 1 down); PMID 27279449, 33833129, 30134011, 8086478, 37377319, 26670206, 35934102, 37098516 and 1 more
- STC1 (stanniocalcin 1): ExTRI2 (2 up, 0 down); PMID 12959990
- MCU: ExTRI2 (6 up, 0 down); PMID 35167328, 30020827, 31253357, 32956760, 37721002, 32275945
- OSM: ExTRI2; PMID 29269396, 36842626
- DUSP16: ExTRI2; PMID 12511574
- BIRC2: ExTRI2 (3 up, 0 down); PMID 22740515, 17524392
- SRC: ExTRI2; PMID 29422996
- ETV3: ExTRI2, TRRUST, TFactS, NTNU Curated, Pavlidis2021, DoRothEA_A (9 up, 0 down); PMID 14754893
- GP2: ExTRI2; PMID 32050049
- HNF1A: ExTRI2; PMID 12384504
- SLC8A2: ExTRI2 (2 up, 0 down); PMID 35114589
- HBG2: Pavlidis2021 (3 up, 0 down); PMID 19861239
- ZNF638: ExTRI2 (2 up, 0 down); PMID 31745529, 33040080
- SLC1A2: ExTRI2, NTNU Curated (4 up, 0 down); PMID 22645130, 29500411, 23955341, 33324330, 32621862, 38159655, 24782323, 36918475 and 1 more
- FGF8: ExTRI2, NTNU Curated (2 up, 0 down); PMID 24464787
- LEF1: ExTRI2; PMID 7774816, 2083253
- SPRY2: ExTRI2, TRRUST, TFactS, NTNU Curated, DoRothEA_A (2 up, 0 down); PMID 14644509, 17599098
- GRIN2B: ExTRI2, NTNU Curated (14 up, 0 down); PMID 16313514, 22364833, 23012887, 15774772, 27060162, 35025141, 21632938, 26919478 and 5 more
- CX3CR1: ExTRI2; PMID 30964189
- CSF1R: ExTRI2; PMID 37627005
- TERT: ExTRI2; PMID 25095809
- CYP3A4 (cytochrome P450 family 3 subfamily A member 4): ExTRI2; PMID 30100984
- TREM1: ExTRI2 (4 up, 0 down); PMID 38190789, 21683719
- KLK15: ExTRI2; PMID 25975952
- MMP28: ExTRI2; PMID 20144149
- MUC5B: ExTRI2 (6 up, 0 down); PMID 21832046, 17646388, 34098956, 36615255, 18688042
- AQP3: ExTRI2, TRRUST, TFactS, GEREDB, NTNU Curated, DoRothEA_A (5 up, 1 down); PMID 18495115, 33993193, 25961543, 34512326, 24727085, 23995803, 23912684, 21094173 and 1 more
- CDKN1B: ExTRI2 (3 up, 0 down); PMID 25960164, 24056172, 19587222, 33895117
- CHGB: ExTRI2, NTNU Curated (2 up, 0 down); PMID 16987240, 21853033
- PGF: ExTRI2; PMID 21135203, 31530804
- GCG: ExTRI2, TFactS (6 up, 0 down); PMID 8413297, 29940597, 30536761, 8383130, 7612187, 7929445, 22811470, 29204121
- FOSB: ExTRI2, GEREDB, NTNU Curated, Pavlidis2021 (14 up, 0 down); PMID 11739600, 22649236, 21931225, 29875450, 34425966, 11739719, 23726845, 19665600 and 6 more
- ADCYAP1: ExTRI2, NTNU Curated (6 up, 0 down); PMID 24018543, 16006741, 37394274, 19221512
- BCL11B: ExTRI2; PMID 25613934
- IL22: ExTRI2 (2 up, 0 down); PMID 22170067
- ZNRF2 (zinc and ring finger 2): ExTRI2; PMID 37165255
- CD68: ExTRI2, TFactS, GEREDB, NTNU Curated (3 up, 0 down); PMID 14754893
- ADM: TFactS; PMID 14973073
- LAPTM4B: ExTRI2, TRRUST, NTNU Curated, Pavlidis2021 (2 up, 0 down); PMID 23469012, 37213231
- DMRT1: ExTRI2 (2 up, 0 down); PMID 24056172
- BIRC3: ExTRI2, NTNU Curated (5 up, 1 down); PMID 20959404, 26677139, 25720341, 15078890, 27033055, 21854604
- SPDEF: ExTRI2 (2 up, 0 down); PMID 38173934
- HLA-E: ExTRI2, NTNU Curated; PMID 15461447, 16730065, 36706761
- NPY: ExTRI2, TRRUST, NTNU Curated, DoRothEA_A (9 up, 3 down); PMID 12967770, 16192983, 18221372, 30374288, 37277610, 19756388, 16896163, 15163695 and 10 more
- INSL4: ExTRI2; PMID 30423141
- RB1: NTNU Curated (2 up, 0 down); PMID 12665587
- ETV6: TFactS; PMID 14973073
- MMP9: ExTRI2, NTNU Curated (16 up, 2 down); PMID 18028425, 28498439, 35322464, 36923530, 18718863, 25648114, 22814256, 23061721 and 14 more
- RHEB: ExTRI2; PMID 25164809
- SLC6A11: ExTRI2; PMID 35278661
- CDK5R2 (cyclin dependent kinase 5 regulatory subunit 2): ExTRI2; PMID 19437621
- LGALS8: TFactS; PMID 14973073
- CSF3 (colony stimulating factor 3): ExTRI2; PMID 31836387
- LYL1: ExTRI2, TRRUST (2 up, 0 down); PMID 23000483
- CCND1: ExTRI2, TFactS, NTNU Curated, DoRothEA_A (74 up, 7 down); PMID 14764597, 15116100, 16503642, 16522741, 18713830, 18957421, 18988190, 22271686 and 47 more
- ABCB1: ExTRI2, NTNU Curated (10 up, 0 down); PMID 21054339, 23466342, 32252200, 24796664, 36439493, 26124005
- WNT3A: ExTRI2; PMID 25550093
- LDLR: ExTRI2, NTNU Curated (3 up, 0 down); PMID 12235180, 12947119
- PTGES: ExTRI2, TRRUST; PMID 20688046, 22268508
- FRZB: ExTRI2, NTNU Curated; PMID 12813463
- PFKFB4: ExTRI2 (3 up, 0 down); PMID 34093813, 22811469, 30613295
- GRIN2A: ExTRI2; PMID 23906531
- SLC20A1: TRRUST, TFactS, DoRothEA_A (2 up, 0 down); PMID 11722845
- AVPI1: ExTRI2; PMID 15140762
- ULBP2: ExTRI2; PMID 37076962
- GNRH1: ExTRI2, TFactS (4 up, 5 down); PMID 7664977, 22895714, 12188930, 27268078, 30064084, 12843281, 30131307, 9625677 and 3 more
- SIRT3: ExTRI2 (2 up, 0 down); PMID 36945567, 37988067
- PPARGC1B: ExTRI2, GEREDB, NTNU Curated (4 up, 0 down); PMID 19252502, 23300015
- MRAP: ExTRI2; PMID 30768667
- IL10: ExTRI2, HTRI, TRRUST, SIGNOR, CytReg, NTNU Curated, DoRothEA_A (57 up, 5 down); PMID 19564345, 10540320, 22140263, 17202341, 26408955, 21986577, 12493739, 22116830 and 45 more
- PCSK1: ExTRI2, HTRI, TRRUST, TFactS, SIGNOR, DoRothEA_A (6 up, 1 down); PMID 8999965, 30536761, 29940597
- SLC19A2: ExTRI2; PMID 34998824
- KIT: ExTRI2 (5 up, 0 down); PMID 38201246, 19937254, 28977677
- B3GNT2: ExTRI2; PMID 35073841
- CLDN3: ExTRI2; PMID 33439776
- CFLAR: ExTRI2; PMID 19270180
- PDK4: ExTRI2 (2 up, 0 down); PMID 27001465, 22697792
- SMN1 (survival of motor neuron 1, telomeric): ExTRI2, GEREDB, NTNU Curated (8 up, 0 down); PMID 14742439, 20739549, 30120150, 23467345
- CD86: ExTRI2, GEREDB, NTNU Curated (5 up, 0 down); PMID 12603604
- ATF2: ExTRI2 (2 up, 1 down); PMID 15888447, 9422727, 19422799, 33833791
- DMD (dystrophin): ExTRI2; PMID 7763238
- USF1: ExTRI2, NTNU Curated (2 up, 0 down); PMID 18625721
- PNLIP: ExTRI2 (2 up, 0 down); PMID 29538343
- ZNF461: GEREDB; PMID 12697699
- CASP8: ExTRI2, TRRUST (6 up, 0 down); PMID 18342014, 22493319
- MAP2: ExTRI2 (3 up, 0 down); PMID 38201271, 31660837, 20935515
- GPR119: ExTRI2; PMID 29883799
- CD79A: ExTRI2; PMID 10748032
- EGR2: ExTRI2 (3 up, 0 down); PMID 22511272, 35002622, 32928890
- PCK2: ExTRI2, DoRothEA_A (21 up, 2 down); PMID 16803882, 32096546, 11085926, 20137375, 28212844, 22955269, 7713929, 23058912 and 13 more
- CHAT: ExTRI2; PMID 33815562, 27637156
- IARS1: ExTRI2; PMID 23896026
- GRIN1: ExTRI2, NTNU Curated (5 up, 0 down); PMID 14720206, 15950782, 22035109, 23633027, 37002525, 34592350, 28638088, 9030696 and 1 more
- CPT1C: ExTRI2; PMID 25975952
- CHGA (chromogranin A): ExTRI2, TFactS, SIGNOR, GEREDB, NTNU Curated (24 up, 0 down); PMID 12456801, 9658190, 10567198, 17889508, 9276735, 9466982, 9852054, 10197763 and 7 more
- CXCL8: ExTRI2, CytReg, NTNU Curated (32 up, 0 down); PMID 17471497, 24038085, 22031759, 23823649, 17158882, 21824526, 22072831, 18354227 and 12 more
- GLP1R: ExTRI2 (2 up, 0 down); PMID 31387746, 26863436
- COL1A1: ExTRI2; PMID 34079084
- GGH: ExTRI2 (2 up, 0 down); PMID 23292070, 32508238, 11414475
- CTSL: ExTRI2; PMID 31370861
- POLD2: ExTRI2, TRRUST, TFactS, DoRothEA_A; PMID 10978529, 26004186
- RASA1: ExTRI2; PMID 22049513
- CREB1: TFactS, NTNU Curated (3 up, 0 down); PMID 10596, 11870072, 8886030
- SOD2: ExTRI2, NTNU Curated (7 up, 0 down); PMID 17965603, 28706451, 30150424, 27990119, 15862715, 18221372, 25575725, 15965087 and 3 more
- ESR2: ExTRI2, GEREDB; PMID 14500565, 26899323
- ULK1: ExTRI2 (2 up, 0 down); PMID 31524241, 25383523
- MECP2: ExTRI2; PMID 17994015, 30150369
- TRPM3: ExTRI2; PMID 26493679
- UXT: ExTRI2, HTRI, TRRUST, SIGNOR, DoRothEA_A (7 up, 0 down); PMID 17761951
- REN: ExTRI2, HTRI, TFactS, GEREDB, NTNU Curated, DoRothEA_A (26 up, 2 down); PMID 8645191, 8914017, 8408633, 9247737, 22645148, 11116131, 8999953, 15857826 and 8 more
- GEM: ExTRI2, NTNU Curated (3 up, 0 down); PMID 24586148, 17005681, 32928890, 35613591
- IL12RB2: ExTRI2; PMID 23575689
- ALK: ExTRI2; PMID 36934861
- PTK2B: ExTRI2; PMID 11694510
- RIT1: ExTRI2; PMID 34845378
- ATP6V1F: ExTRI2; PMID 26283324
- MUC5AC: ExTRI2, HTRI, TRRUST, NTNU Curated, DoRothEA_A (29 up, 0 down); PMID 18676374, 17646388, 22294049, 24487386, 19201889, 19718656, 21904880, 12690113 and 3 more
- RAB18: ExTRI2, NTNU Curated (2 up, 0 down); PMID 23471881
- KCND2: ExTRI2 (3 up, 0 down); PMID 22427515, 32554946
- PKHD1 (PKHD1 ciliary IPT domain containing fibrocystin/polyductin): ExTRI2; PMID 15647252
- USP22: ExTRI2, Pavlidis2021 (6 up, 1 down); PMID 25607216, 31007754
- FGF6 (fibroblast growth factor 6): ExTRI2; PMID 34491915, 16012775
- SLC2A1: ExTRI2, GEREDB (4 up, 0 down); PMID 18154738, 28646353, 32830408, 22658979, 21262356, 26539823
- GATA1: ExTRI2 (2 up, 0 down); PMID 24056172
- CLDN6: ExTRI2; PMID 37762277, 28656265
- IRS1: ExTRI2 (2 up, 0 down); PMID 27452800, 21301804
- MSH6: ExTRI2; PMID 26004186
- EDN1: TFactS; PMID 14973073
- CCL8: ExTRI2; PMID 37000865
- FUT7: ExTRI2 (2 up, 0 down); PMID 12506041, 27591321
- SFTPA1: ExTRI2; PMID 8825556
- FAM3B: ExTRI2, GEREDB, NTNU Curated (4 up, 0 down); PMID 17962352
- SLC22A6: ExTRI2; PMID 35245485
- BTC: ExTRI2; PMID 33068422
- NPC1 (NPC intracellular cholesterol transporter 1): ExTRI2, TFactS, NTNU Curated (2 up, 0 down); PMID 12554781
- CCNC: ExTRI2, Pavlidis2021; PMID 19683536
- GCLC: ExTRI2 (6 up, 0 down); PMID 22085656, 26424114, 36765266
- ID2: ExTRI2; PMID 26143356
- NR4A3: ExTRI2, TRRUST, SIGNOR, GEREDB, NTNU Curated, DoRothEA_A (22 up, 1 down); PMID 10701778, 17668895, 17596136, 16945922, 14962944, 11830332, 15949808, 26613168 and 6 more
- ILF2: ExTRI2; PMID 30881868
- TFRC: TFactS; PMID 14973073
- DUSP1: ExTRI2, TFactS, NTNU Curated (20 up, 0 down); PMID 14973073, 18625721, 24126911, 23707387, 18566605, 22743041, 19585511, 26581245 and 8 more
- CXCR4: ExTRI2, TRRUST, TFactS, DoRothEA_A (3 up, 0 down); PMID 11874984, 28469516, 37736772, 36103228
- BDNF: ExTRI2, TRRUST, TFactS, SIGNOR, GEREDB, NTNU Curated, DoRothEA_A (237 up, 16 down); PMID 11719924, 32603820, 14735135, 18063565, 17164818, 9581764, 19046370, 19712055 and 282 more
- CYP51A1: ExTRI2, NTNU Curated (7 up, 0 down); PMID 12145339, 16123160, 18467523
- NTS (neurotensin): ExTRI2, TRRUST, TFactS, DoRothEA_A; PMID 7791794
- ITM2A: ExTRI2 (2 up, 0 down); PMID 25951193
- VASP: ExTRI2; PMID 31754343
- ADIPOQ: ExTRI2, NTNU Curated (17 up, 2 down); PMID 19932681, 23568554, 32559849, 25562427, 17071615, 19254572, 30546087, 19217884
- ASCL1: ExTRI2, Pavlidis2021 (5 up, 0 down); PMID 17124508, 37552603, 37769990, 37355053
- LTBP1: ExTRI2, NTNU Curated (4 up, 0 down); PMID 18508077
- H19: ExTRI2; PMID 34159190
- TXN: ExTRI2 (6 up, 0 down); PMID 27511023, 30796965, 15181236
- GDE1: ExTRI2; PMID 30753902, 28728223
- PPP2R2B: ExTRI2, TRRUST, NTNU Curated (2 up, 0 down); PMID 20533062
- TRPC1: ExTRI2 (2 up, 0 down); PMID 27543340, 22474110
- CNTF: ExTRI2, NTNU Curated (7 up, 0 down); PMID 23653362, 28589680, 32253301, 23264628
- ASPNAT: ExTRI2 (4 up, 0 down); PMID 28319198, 36630386
- DGAT1: ExTRI2; PMID 33066354
- CD2AP: ExTRI2, GEREDB, NTNU Curated (3 up, 0 down); PMID 18396147
- CRYAA: TFactS, NTNU Curated; PMID 16675956, 17467007
- SKI: ExTRI2 (2 up, 0 down); PMID 29950153
- CTNNB1: ExTRI2, SIGNOR (6 up, 1 down); PMID 10775268, 33839689, 17962194, 33159018, 31376651, 37944015, 29374956
- ADK: ExTRI2; PMID 34797502
- SLC5A5: ExTRI2, TFactS, SIGNOR (3 up, 0 down); PMID 34751390
- HCRT: ExTRI2; PMID 25870535, 23318871
- PPP2CA: ExTRI2, TRRUST, NTNU Curated, DoRothEA_A (7 up, 0 down); PMID 17526027, 19750005, 19155497, 25253569
- HMGCR: ExTRI2, GEREDB (3 up, 1 down); PMID 15644462, 10841543, 25499349, 19523964, 20648556
- DCT: ExTRI2, TFactS (3 up, 0 down); PMID 1999537, 35009097, 31208857, 37138409, 30408247
- CYCS: ExTRI2, NTNU Curated (9 up, 0 down); PMID 16908542, 18227154, 22408605, 8276781, 15326191, 10777619, 16176275
- SREBF2: ExTRI2 (2 up, 0 down); PMID 30394316
- FOXD2: ExTRI2 (4 up, 0 down); PMID 30553445
- HIF1A: ExTRI2, NTNU Curated (7 up, 1 down); PMID 17721610, 22796763, 29589179, 25201604, 33061604, 27808477, 29915361, 35354949
- G6PC1: ExTRI2, TFactS, SIGNOR, NTNU Curated, DoRothEA_A (17 up, 3 down); PMID 26652733, 17635106, 20022930, 15388792, 19583954, 11544200, 12760745, 15659240 and 10 more
- ATG7: ExTRI2 (3 up, 0 down); PMID 32571958, 31184563, 25383523
- CCL5 (C-C motif chemokine ligand 5): ExTRI2, TRRUST, TFactS, CytReg, DoRothEA_A (7 up, 1 down); PMID 11413310, 12388374, 7513046, 35422816, 12603855, 37409440
- LY6K: ExTRI2, NTNU Curated (2 up, 0 down); PMID 22988241
- PDLIM7: ExTRI2, NTNU Curated (2 up, 0 down); PMID 9445037, 11091852
- RCAN1: ExTRI2 (2 up, 4 down); PMID 33104163, 18485898, 23185487
- REST: ExTRI2, GEREDB; PMID 20697351
- DYRK1B: ExTRI2, NTNU Curated (4 up, 0 down); PMID 24590896
- EZH2: ExTRI2; PMID 31144530, 30287808, 32710193
- PTPRN: ExTRI2; PMID 25528004
- BTG2: ExTRI2, NTNU Curated (2 up, 0 down); PMID 22607375, 18160048
- KCNA5: ExTRI2, NTNU Curated (7 up, 0 down); PMID 23517696, 8253777
- CAT: ExTRI2 (3 up, 2 down); PMID 1325813, 8144959, 11108139, 7792801, 9365194
- SPATA2 (spermatogenesis associated 2): ExTRI2, TFactS; PMID 12531478
- ALAS2: NTNU Curated (2 up, 2 down); PMID 10600163, 11139395
- NGB: ExTRI2, NTNU Curated (6 up, 0 down); PMID 23182882, 26996171, 34751416
- CRTC2: ExTRI2 (4 up, 0 down); PMID 29192248, 23213254, 33723808, 26004186, 24674967
- PSENEN: ExTRI2, TFactS, NTNU Curated (6 up, 0 down); PMID 16449647
- CA12: ExTRI2; PMID 33178705
- NOL3: ExTRI2 (4 up, 0 down); PMID 35002622, 23898803, 30930725, 23223292, 32928890
- KCNC3: ExTRI2, GEREDB (2 up, 0 down); PMID 20211981
- MIR148A: ExTRI2; PMID 26001136
- DLG4 (discs large MAGUK scaffold protein 4): ExTRI2 (5 up, 2 down); PMID 30512229, 24704371, 37948105, 31683445, 34455934, 34492814, 32043504
- GRK3 (G protein-coupled receptor kinase 3): ExTRI2 (2 up, 0 down); PMID 27191986
- CD4 (CD4 molecule): ExTRI2, TRRUST, TFactS, NTNU Curated, DoRothEA_A (2 up, 0 down); PMID 9765424
- PRG4: ExTRI2 (5 up, 0 down); PMID 28716756, 24449269, 38039715, 31771658
- CRTC3: ExTRI2 (2 up, 0 down); PMID 33723808, 24674967
- SOX4: ExTRI2; PMID 28157484
- FOXD3: ExTRI2; PMID 36470472
- SOCS3: ExTRI2 (3 up, 0 down); PMID 29732971, 31209627
- HEPHL1: ExTRI2; PMID 21525011
- SLC44A4: ExTRI2 (6 up, 0 down); PMID 31639155, 25715703, 28931541, 33759569, 34998824
- USP53: ExTRI2; PMID 33875709
- SGK1 (serum/glucocorticoid regulated kinase 1): ExTRI2; PMID 25003317
- TLR9: ExTRI2, TRRUST, NTNU Curated (3 up, 0 down); PMID 15294971, 30185518
- TIGAR: ExTRI2, NTNU Curated (6 up, 0 down); PMID 24036271
- CC2D1A: ExTRI2; PMID 26294214
- FOSL1: ExTRI2, NTNU Curated; PMID 17082637, 32600176, 15806162
- FLG: ExTRI2; PMID 37156706
- ACE: ExTRI2 (2 up, 0 down); PMID 23153326
- BDKRB1: ExTRI2, TRRUST, DoRothEA_A; PMID 10842322, 22868213
- PIAS1: ExTRI2 (4 up, 0 down); PMID 22982248
- CPAP: ExTRI2; PMID 31170980
- PTPRC: ExTRI2; PMID 1731343
- PLA2G4A: ExTRI2, GEREDB (4 up, 0 down); PMID 20203101, 24915969
- PNPLA6: ExTRI2, Pavlidis2021 (7 up, 0 down); PMID 23517531
- PTGS2: ExTRI2, TRRUST, TFactS, NTNU Curated, DoRothEA_A (140 up, 4 down); PMID 22919060, 17962194, 17559081, 21668646, 16256955, 16319525, 11092885, 14645533 and 99 more
- YAP1: ExTRI2, NTNU Curated (18 up, 0 down); PMID 23532963, 30651001, 28857442, 31348437, 32292495, 36735162, 22707013, 25261601 and 6 more
- THBS1: ExTRI2, TFactS, Pavlidis2021 (5 up, 1 down); PMID 27281481, 30746754, 27641328, 30287808
- NLRP1: ExTRI2, NTNU Curated (4 up, 0 down); PMID 15285719, 30055408
- EGFR: ExTRI2; PMID 18310090
- CGA: TRRUST, TFactS, NTNU Curated, DoRothEA_A (4 up, 1 down); PMID 10341006, 21986493, 11014230, 11518798, 15637148
- DDIT3: ExTRI2; PMID 10085237, 20971808
- FILIP1L: ExTRI2, NTNU Curated; PMID 21693594
- CAMK2A: ExTRI2; PMID 32508597
- LMO4: ExTRI2 (2 up, 0 down); PMID 17524392
- HPGD: ExTRI2, TRRUST, TFactS, DoRothEA_A; PMID 10650939, 12914529
- GDF15: ExTRI2 (3 up, 0 down); PMID 30700740, 38111379
- CITED1: ExTRI2; PMID 34864064
- ENO3: ExTRI2; PMID 9150432
- ETV2 (ETS variant transcription factor 2): ExTRI2, NTNU Curated, Pavlidis2021 (5 up, 0 down); PMID 23185546, 22267325, 25694434
- IRF7: TFactS; PMID 14973073
- GFAP: ExTRI2, TFactS (3 up, 0 down); PMID 34571074, 25889537, 30964189
- NEUROD4: ExTRI2; PMID 28157484
- MAP1A: ExTRI2; PMID 22697792
- KDELR2: ExTRI2; PMID 34146461
- HSPA1B: ExTRI2, Pavlidis2021 (3 up, 0 down); PMID 24041570, 27511023
- USP8: ExTRI2; PMID 31199479
- IER2: ExTRI2; PMID 14645902
- CARS1: TFactS; PMID 14973073
- AGTR1: ExTRI2, NTNU Curated (12 up, 0 down); PMID 24244341, 11108142, 37917764, 17762649
- IL15 (interleukin 15): ExTRI2; PMID 16155604
- MBP: ExTRI2 (6 up, 0 down); PMID 25451297, 11599000, 8892110, 37812361
- STAR: ExTRI2, HTRI, GEREDB, NTNU Curated, DoRothEA_A (40 up, 2 down); PMID 18583320, 19282384, 15550512, 24708239, 17065415, 12790807, 12933667, 12530631 and 25 more
- TJP1: ExTRI2 (3 up, 0 down); PMID 22219277, 31418947, 36521514, 37863169
- HGF: ExTRI2 (2 up, 0 down); PMID 32694760
- CCL2: ExTRI2, NTNU Curated (4 up, 0 down); PMID 19738286, 27235719, 31678866, 32832354, 25111229
- TRPC4: ExTRI2, GEREDB (3 up, 0 down); PMID 15229105
- CEBPD: ExTRI2 (8 up, 0 down); PMID 11682632, 15901830, 20971808, 17471507, 22388350, 26358750, 32601106, 28859294 and 1 more
- DOT1L: NTNU Curated (2 up, 0 down); PMID 20053791
- RNF146: ExTRI2 (3 up, 0 down); PMID 33443209
- PLVAP (plasmalemma vesicle associated protein): ExTRI2; PMID 35721211
- BAK1: ExTRI2 (5 up, 0 down); PMID 19381065, 18647225, 34425033, 17991745
- CGB5: ExTRI2; PMID 37506871
- DYNC1I1: ExTRI2; PMID 36869204
- MAT2A: ExTRI2, NTNU Curated (2 up, 0 down); PMID 21247894
- CCNA1: ExTRI2, TFactS (2 up, 0 down); PMID 22710715, 27884605, 19258499, 30021350
- CD59: ExTRI2, NTNU Curated (5 up, 0 down); PMID 24338025, 34956875, 26204229
- ADAMTS4: ExTRI2; PMID 38163445
- THBD: ExTRI2; PMID 35474062
- NRF1: ExTRI2, TRRUST, NTNU Curated, Pavlidis2021 (7 up, 0 down); PMID 20587593, 24931672, 37875967, 31290617
- OGT: ExTRI2; PMID 32310828
- CHRNA2: ExTRI2; PMID 12727221
- GSR: ExTRI2; PMID 36765266
- NOX5: NTNU Curated; PMID 16707484
- TWIST1: ExTRI2 (2 up, 0 down); PMID 20071663, 17157810
- EIF2AK3: ExTRI2 (2 up, 1 down); PMID 26642955, 26713735, 29228623
- YBX1 (Y-box binding protein 1): ExTRI2; PMID 37929660
- PRDX1: ExTRI2; PMID 36765266
- MIR302D: ExTRI2; PMID 27095572
- NOLC1: ExTRI2, HTRI, TRRUST, NTNU Curated, DoRothEA_A (4 up, 0 down); PMID 21266110
- PIP: ExTRI2 (2 up, 0 down); PMID 22817771, 25472539
- PER1: ExTRI2, TFactS, NTNU Curated (5 up, 0 down); PMID 12032351, 23699513, 24065704, 34741086, 17994337, 11970866, 15590637, 15226430
- NFATC1: ExTRI2 (5 up, 1 down); PMID 25187507, 29246953, 28211012, 17128269, 24792671, 22202439
- SERPINE1: ExTRI2, HTRI, NTNU Curated (10 up, 4 down); PMID 20136501, 17721610, 18471910, 18156195, 26944191, 27671770, 31863152, 32657780
- PEBP1: ExTRI2, NTNU Curated (4 up, 0 down); PMID 24386147
- FOXO1: ExTRI2 (3 up, 1 down); PMID 21487105, 33189864, 28270438, 30546087, 33895117
- CLCN4: ExTRI2 (3 up, 0 down); PMID 25246152
- HDC: ExTRI2; PMID 12221195
- CACNA1C: ExTRI2; PMID 29330129, 25807982, 22427515, 33421489
- KCNN3: ExTRI2, TFactS; PMID 23727510
- PPP3CA: ExTRI2, NTNU Curated, Pavlidis2021 (14 up, 6 down); PMID 18819928, 19632997, 37898986, 20191585, 35418961, 31957543, 21147226, 12899698 and 1 more
- BCL2L1: ExTRI2, SIGNOR, GEREDB (16 up, 0 down); PMID 16205321, 18830594, 11450946, 26522133, 15326191, 30874970, 35556229, 19815709 and 6 more
- CEBPB: ExTRI2, SIGNOR, NTNU Curated (33 up, 0 down); PMID 14593102, 19805133, 9199295, 11682632, 27583359, 14684744, 23382991, 30248417 and 18 more
- MIR132: ExTRI2, GEREDB (12 up, 0 down); PMID 19850129, 19557767, 22431733, 18577589, 29172439, 24877561, 16260724, 21059906 and 16 more
- FBXW9: ExTRI2; PMID 36949068
- MGMT: ExTRI2; PMID 37981063
- TNFSF13: NTNU Curated; PMID 21784102
- KIAA1755: ExTRI2; PMID 26670206
- MIR335: ExTRI2; PMID 23696749
- SERGEF: ExTRI2; PMID 15249142
- USF2: ExTRI2, GEREDB, NTNU Curated (6 up, 0 down); PMID 17955499, 20814220
- FNDC5 (fibronectin type III domain containing 5): ExTRI2 (4 up, 0 down); PMID 30359971
- MAPK8: ExTRI2 (3 up, 1 down); PMID 18383274, 27235579, 22761932, 30523220, 28288932
- KCNN2: ExTRI2; PMID 34774547
- SRGN: ExTRI2 (3 up, 0 down); PMID 35562411, 36775421, 32712749
- ADAMTS2: ExTRI2; PMID 31740729
- IGF1: ExTRI2 (2 up, 0 down); PMID 18338791, 20642578, 31028003
- JUNB: ExTRI2 (6 up, 1 down); PMID 9366390, 11909979, 10679065, 8683108, 11739719, 10802034, 24039801
- ACSL4 (acyl-CoA synthetase long chain family member 4): ExTRI2, NTNU Curated, Pavlidis2021 (3 up, 0 down); PMID 23376217, 11485311
- CD55: ExTRI2, TFactS (2 up, 0 down); PMID 24670799, 23658447
- BGLAP: ExTRI2 (4 up, 0 down); PMID 16982753, 27716996, 26143356
- CLOCK (clock circadian regulator): ExTRI2; PMID 20595783, 17553428
- ESR1: ExTRI2, Pavlidis2021 (3 up, 0 down); PMID 20023170, 11457657, 14645498
- GRM1: ExTRI2; PMID 22553039
- BIRC7: ExTRI2 (2 up, 0 down); PMID 22740515
- GCLM: ExTRI2; PMID 36765266
- NAT10: ExTRI2; PMID 29563811
- SMAD6: ExTRI2, TRRUST, TFactS, NTNU Curated (7 up, 0 down); PMID 14755548
- KISS1: ExTRI2 (4 up, 1 down); PMID 33112765, 27145368, 24703698, 27268078, 18758446
- CD69: ExTRI2, GEREDB (2 up, 0 down); PMID 12385031, 11516758
- FUNDC1: ExTRI2; PMID 29961191
- NEO1: ExTRI2 (2 up, 0 down); PMID 35186922
- BRAF: ExTRI2; PMID 29286077
- PIN1P1: ExTRI2 (3 up, 0 down); PMID 37929660
- SOX9: ExTRI2, TRRUST, NTNU Curated, Pavlidis2021 (6 up, 1 down); PMID 17289023, 37172798, 32580167, 25130858, 32809048, 35140269, 25302486
- PLP1: ExTRI2; PMID 25451297, 11599000
- PTN: ExTRI2; PMID 34153666
- MIR23A: ExTRI2; PMID 23019365
- CYP1B1 (cytochrome P450 family 1 subfamily B member 1): ExTRI2, GEREDB, NTNU Curated (2 up, 0 down); PMID 16567417, 30021350, 30858141, 15967407
- TF: ExTRI2, TFactS, NTNU Curated (6 up, 0 down); PMID 8592521, 11466227, 10067852, 8706718
